HEBP1 (heme binding protein 1)
Signalling relations curated in SPIKE. Organism: Homo sapiens.

- Interacts with: MAGEA6 (IP) [PMID 17353931]; UBQLN4 (Y2H) [PMID 16713569]; XRN1 (Y2H) [PMID 15231747]; DAZAP2 (Y2H) [PMID 16189514]; HGS (Y2H) [PMID 16189514]; AKTIP (IP) [PMID 17353931]; EGFR [PMID 17403676]; STAMBP (Y2H) [PMID 16189514]